purine deoxyribonucleosides degradation I

Organisms with evidence: Escherichia coli str. K-12 substr. MG1655, Homo sapiens
Source: MetaCyc

Reaction steps:
1. 2'-deoxyadenosine + H2O + H+ => 2'-deoxyinosine + ammonium (EC 3.5.4.4; ADDALT-RXN)
   enzyme: deoxyadenosine deaminase [Escherichia coli], encoded by add (b1623); located in cytosol
   enzyme: adenosine deaminase [Homo sapiens], encoded by ADA (P00813)
2. 2'-deoxyinosine + phosphate <=> hypoxanthine + 2-deoxy-α-D-ribose 1-phosphate (EC 2.4.2.1; DEOXYINOPHOSPHOR-RXN)
   enzyme: deoxyinosine phosphorylase [Escherichia coli], encoded by deoD (b4384); located in cytosol
   enzyme: deoxyinosine phosphorylase [Homo sapiens], encoded by PNP (P00491)
3. 2'-deoxyguanosine + phosphate <=> guanine + 2-deoxy-α-D-ribose 1-phosphate (EC 2.4.2.1; DEOXYGUANPHOSPHOR-RXN)
   enzyme: deoxyguanosine phosphorylase [Escherichia coli], encoded by deoD (b4384); inhibited by adenosine (competitive); located in cytosol
   enzyme: deoxyguanosine phosphorylase [Homo sapiens], encoded by PNP (P00491)
4. 2'-deoxyadenosine + phosphate <=> adenine + 2-deoxy-α-D-ribose 1-phosphate (EC 2.4.2.1; DEOXYADENPHOSPHOR-RXN)
   enzyme: deoxyadenosine phosphorylase [Escherichia coli], encoded by deoD (b4384); located in cytosol
   follows step 2

Genes (4): add, ADA, deoD, PNP

Identifier: PWY-7179
Pathway class: Purine Nucleotide Degradation
Part of: superpathway of purine deoxyribonucleosides degradation
Linked pathways: D-ribose 5-phosphate -> pentose phosphate pathway (non-oxidative branch) I; 2-deoxy-α-D-ribose 1-phosphate -> 2-deoxy-alpha-D-ribose 1-phosphate degradation
Expected taxonomic range: Archaea; Bacteria
